IFNG (Homo sapiens): relations recorded in Comparative Toxicogenomics Database (part 1 of 2)
Gene-to-gene relations here were derived automatically, often by joining two papers through a shared chemical. They need not mean that one gene acts on the other.

IFNG catalyses a step that follows the step catalysed by ABCC2 [PMID 28242320, 29681089, 34352350]; AGT [PMID 1883394, 8125934, 9846481, 10677043, 11287959, 11355880 and 14 more]; BDNF [PMID 17172126, 28242320, 34352350]; CAV1 [PMID 18296501, 28242320, 34352350]; CD28 [PMID 14607919, 28242320, 34352350]; CPD [PMID 21688280, 28242320, 34352350]; CPS1 [PMID 14718356, 28242320, 34352350]; CSF1 [PMID 8193360, 28242320, 34352350]; CSF1R [PMID 7884313, 28242320, 34352350]; CSF2 [PMID 8193360, 28242320, 34352350]; CYP2E1 [PMID 18845238, 28242320, 34352350]; DDAH2 [PMID 28242320, 32135237, 34352350]; EDN1 [PMID 11187978, 28242320, 34352350]; ESR1 [PMID 18296501, 28242320, 34352350]; F2 [PMID 8408661, 22244921, 28242320, 34352350]; GCLM [PMID 12975258, 28242320, 34352350]; HLA-DRB1 [PMID 17075829, 28242320, 34352350]; HMOX1 [PMID 20888885, 28242320, 34352350]; IL1A [PMID 16968468, 28242320, 34352350]; IL1B [PMID 7519435, 8903404, 8982730, 9312173, 9576743, 9698594 and 23 more]; IL4 [PMID 12115740, 28242320, 34352350]; IL5 [PMID 18206661, 28242320, 34352350]; INS [PMID 16373398, 23504962, 28242320, 28951307, 34352350]; KNG1 [PMID 10535458, 12672649, 28242320, 34352350]; LEP [PMID 9312173, 28242320, 34352350].
IFNG catalyses a step that follows the step catalysed by NOS1 [PMID 10206825, 10956627, 17098364, 25766886, 28242320, 34352350]; NOS2 [PMID 8975779, 9288130, 9706149, 9743513, 10188978, 10450786 and 61 more]; NOS3 [PMID 10956627, 11740345, 12677255, 15207323, 15956360, 16344378 and 13 more]; NOX5 [PMID 18556569, 28242320, 34352350]; NQO1 [PMID 17490654, 28242320, 34352350]; PIK3CA [PMID 25601987, 28242320, 34352350]; PPARG [PMID 16527820, 28242320, 34352350]; PRKAA1 [PMID 20580385, 28242320, 34352350]; PRL [PMID 21688280, 28242320, 34352350]; PTGS2 [PMID 21300668, 28242320, 34352350]; SLC7A7 [PMID 11544277, 28242320, 34352350]; SOD1 [PMID 12489993, 28242320, 34352350]; SOD2 [PMID 11929863, 20110409, 23964924, 28242320, 34352350]; SRC [PMID 18296501, 28242320, 34352350]; TNF [PMID 12723939, 16492401, 16754782, 16968468, 17026986, 17157857 and 8 more]; XDH [PMID 20888885, 28242320, 34352350].
IFNG catalyses a step that precedes the step catalysed by ABCC5 [PMID 15897250, 16568373]; AGT [PMID 10205001, 11161985, 11520904, 11529938, 11907163, 12244038 and 11 more]; GPX1 [PMID 8428933, 15184668, 24518246]; GPX2 [PMID 8428933, 24518246]; GSTP1 [PMID 15231573, 24518246]; GSTZ1 [PMID 1846734, 24518246]; HIF1A [PMID 16568373, 17066447]; IL1A [PMID 2458983, 19306086]; IL1B [PMID 10532951, 10903806, 10967106, 17605605, 19071154, 21954917]; INS [PMID 10205001, 11161985, 11520904, 11529938, 11907163, 12244038 and 12 more]; MPO [PMID 10205001, 11161985, 11520904, 11529938, 11907163, 12244038 and 12 more]; NOS3 [PMID 10205001, 11161985, 11520904, 11529938, 11907163, 12244038 and 11 more]; PTH [PMID 15891005, 23747339]; SOD1 [PMID 19243126, 24518246]; SOD2 [PMID 22429591, 24518246]; TNF [PMID 10205001, 11161985, 11520904, 11529938, 11907163, 12244038 and 11 more]; VDR [PMID 15883634, 16048257, 23747339].
IFNG changes the state of A1BG [PMID 19306086, 23896426]; A2M [PMID 19306086, 23896426]; ADRB2 [PMID 11752207, 16567806, 19306086]; AGT [PMID 19306086, 23896426]; AHSG [PMID 19306086, 23896426]; AKT1 [PMID 24518246, 30296409]; ALB [PMID 17034863, 19306086, 23246481, 23896426, 24518246]; ALDOA [PMID 14534351, 19306086]; ALG2 [PMID 18997320, 19306086, 23747339, 26609140]; ALOX5 [PMID 7577949, 23747339, 26609140]; ALPP [PMID 16815919, 23747339, 26609140]; AMBP [PMID 19306086, 23896426]; AMY1A [PMID 24518246, 32714076]; ANXA5 [PMID 11578147, 16076491, 23747339, 26609140]; AOC1 [PMID 12072962, 23747339, 26609140]; APCS [PMID 19306086, 23896426]; APLP1 [PMID 19306086, 24855651]; APLP2 [PMID 19306086, 24855651]; APOA1 [PMID 19306086, 23896426]; APOA2 [PMID 19306086, 23896426]; APOA4 [PMID 19306086, 23896426]; APOB [PMID 16568373, 19306086, 23896426, 32535746]; APOC3 [PMID 16568373, 32535746]; APOE [PMID 19306086, 23896426]; APOL1 [PMID 19306086, 23896426].
IFNG changes the state of APP [PMID 15699049, 16266835, 16325427, 16404590, 16648635, 16674922 and 7 more]; ARNT [PMID 11739637, 19306086]; AS3MT [PMID 24518246, 27721063]; ASPA [PMID 17027983, 17194761, 19306086]; ATM [PMID 24518246, 30296409]; ATP7A [PMID 21242307, 24518246]; ATP7B [PMID 21242307, 24518246]; ATXN3 [PMID 17300980, 19306086]; BAX [PMID 16568373, 19097688]; BDKRB1 [PMID 11880373, 19306086]; BECN1 [PMID 20525898, 24518246]; BID [PMID 10205001, 10568827, 10779637, 10891390, 11161985, 11520904 and 35 more]; BRD4 [PMID 24518246, 24759736]; C1QB [PMID 19306086, 23896426]; C1QC [PMID 19306086, 23896426]; C1R [PMID 19306086, 23896426]; C1S [PMID 19306086, 23896426]; C3 [PMID 19306086, 23896426]; C4B [PMID 19306086, 23896426]; C4BPA [PMID 19306086, 23896426]; C4BPB [PMID 19306086, 23896426]; C5 [PMID 19306086, 23896426]; C6 [PMID 19306086, 23896426]; C8A [PMID 19306086, 23896426]; C8B [PMID 19306086, 23896426].
IFNG changes the state of C8G [PMID 19306086, 23896426]; CALM1 [PMID 1883394, 8125934, 9846481, 10677043, 11287959, 11972023 and 17 more]; CAPN1 [PMID 23747339, 26609140, 31398423]; CASP1 [PMID 15162350, 16568373]; CASP3 [PMID 9989825, 10205001, 10222263, 10779637, 10936186, 11161985 and 82 more]; CASP6 [PMID 16568373, 18497562]; CASP7 [PMID 10205001, 10222263, 11161985, 11520904, 11529938, 11907163 and 15 more]; CASP8 [PMID 16568373, 19816940, 20876774, 26544897]; CASP9 [PMID 12626342, 15546879, 15876423, 16568373, 17498489, 19306086 and 9 more]; CASR [PMID 23747339, 26609140]; CAV1 [PMID 21705337, 24518246, 25512378]; CAVIN1 [PMID 21705337, 24518246]; CCL17; CCL2 [PMID 18303122, 21878375, 24518246, 26766292, 32487172, 33491125]; CCL21 [PMID 24518246, 33491125]; CCL22; CCL25 [PMID 24518246, 33491125]; CCL26 [PMID 24518246, 33491125]; CCL3; CCL4; CCL5 [PMID 10205001, 11161985, 11520904, 11529938, 11907163, 12244038 and 14 more]; CCS [PMID 15736924, 19306086]; CD40 [PMID 16224278]; CD59 [PMID 12361925, 17045307, 24518246]; CD86 [PMID 16224278].
IFNG changes the state of CDH1 [PMID 16844947, 18791180, 19306086, 24518246]; CDH5 [PMID 24211779, 24518246]; CDK5R1 [PMID 18242949, 23747339, 26609140]; CDKN1A [PMID 15489892, 16568373, 24518246, 29486183]; CEBPB [PMID 9378980, 24518246]; CES2 [PMID 16568373, 16963839]; CFB [PMID 19306086, 23896426]; CFH [PMID 19306086, 23896426]; CFI [PMID 19306086, 23896426]; CLU [PMID 19306086, 21242307, 23896426, 24518246]; CP [PMID 17242517, 19306086, 23747339, 23896426, 26609140]; CPN1 [PMID 19306086, 23896426]; CPN2 [PMID 19306086, 23896426]; CSF2 [PMID 32487172]; CSNK2A1 [PMID 19306086, 22317921]; CTNNB1 [PMID 16844947, 19306086, 24211779, 24518246]; CTSB [PMID 16568373, 19816940]; CXCL1 [PMID 24518246, 33491125]; CXCL10 [PMID 10205001, 11161985, 11520904, 11529938, 11907163, 12244038 and 11 more]; CXCL5 [PMID 24518246, 33491125]; CXCL6 [PMID 24518246, 33491125]; CXCL8 [PMID 8969274, 15337792, 16568373, 16606632, 19306086, 19706323 and 12 more]; CXCL9; CYCS [PMID 10205001, 10222263, 10356289, 10358093, 11161985, 11520904 and 15 more]; DCD [PMID 19306086, 23896426].
IFNG changes the state of DFFA [PMID 17960384]; DKK4 [PMID 24518246, 33491125]; DSP [PMID 19306086, 23896426]; E2F4 [PMID 16568373, 27129209]; EDN1 [PMID 14623829, 20021702, 24518246]; EEF1A1 [PMID 14534351, 19306086]; EGFR; EGR1 [PMID 16568373, 18757417]; EIF4E [PMID 9545260, 15611226, 16568373, 24518246]; EIF4EBP1 [PMID 9545260, 15611226, 16568373, 24518246]; ENO1 [PMID 14534351, 19306086]; EP300 [PMID 16568373, 27129209]; ESR1 [PMID 14640689, 19306086]; F12 [PMID 19306086, 23896426]; F13B [PMID 19306086, 23896426]; F2 [PMID 19306086, 23896426]; F8 [PMID 11513607, 23747339, 26609140]; FCN3 [PMID 19306086, 23896426]; FGA [PMID 19306086, 23896426]; FGF2 [PMID 8849686, 24518246]; FGFR1 [PMID 8849686, 24518246]; FN1 [PMID 15086456, 19306086, 23896426, 24518246]; GABBR1 [PMID 15627515, 23747339, 26609140]; GABBR2 [PMID 15627515, 23747339, 26609140]; GAPDH [PMID 14534351, 16568373, 17169984, 19306086].
IFNG changes the state of GAST [PMID 9277405, 23747339, 26609140]; GCLC [PMID 19306086]; GH1 [PMID 12915731, 19306086]; GLRA1 [PMID 16842826, 19306086]; GSN [PMID 19306086, 23896426]; GUCY1A1 [PMID 10205001, 11161985, 11520904, 11529938, 11907163, 12244038 and 10 more]; GUCY1B1 [PMID 10205001, 11161985, 11520904, 11529938, 11907163, 12244038 and 10 more]; HBA1 [PMID 19306086, 23896426]; HBA2 [PMID 19306086, 23896426]; HBB [PMID 16568373, 17169984, 19306086, 23896426]; HBEGF [PMID 12972402, 19306086]; HDAC1 [PMID 16439135, 19306086]; HDAC4 [PMID 16439135, 19306086]; HDAC8 [PMID 16681389, 19306086]; HIF1A [PMID 11739637, 19306086]; HMGB1 [PMID 17513788, 24518246]; HMOX1 [PMID 17244614, 19306086, 21552291, 24518246]; HP [PMID 19306086, 23896426]; HPR [PMID 19306086, 23896426]; HPRT1 [PMID 7508562, 10205001, 11161985, 11520904, 11529938, 11907163 and 15 more]; HPX [PMID 19306086, 23896426]; HRG [PMID 19306086, 23896426]; HRNR [PMID 19306086, 23896426]; HSF1 [PMID 16460681, 17244614, 19306086]; HSPA1A [PMID 16460681, 17244614, 17513788, 19306086, 24518246].
IFNG changes the state of ICAM1 [PMID 16606632, 19306086, 24518246, 28214884]; IDO1 [PMID 10205001, 11161985, 11520904, 11529938, 11907163, 12244038 and 11 more]; IGF1 [PMID 9648927, 19306086]; IGF1R [PMID 9648927, 19306086]; IGF2 [PMID 9648927, 19306086]; IGFALS [PMID 19306086, 23896426]; IGH [PMID 19306086, 23896426]; IGHA1 [PMID 19306086, 23896426]; IGHG1 [PMID 19306086, 23896426]; IGHG4 [PMID 19306086, 23896426]; IGHM [PMID 19306086, 23896426]; IGK [PMID 19306086, 23896426]; IGKV1-17 [PMID 19306086, 23896426]; IGKV3-20 [PMID 19306086, 23896426]; IGKV3D-15 [PMID 19306086, 23896426]; IGL [PMID 19306086, 23896426]; IGLV3-21 [PMID 19306086, 23896426]; IKBKB [PMID 17029595, 19306086]; IKBKG [PMID 24518246, 30296409]; IL10 [PMID 10205001, 11161985, 11520904, 11529938, 11907163, 11924914 and 14 more]; IL12A [PMID 15379866, 15663903, 18490488, 25680285]; IL12B [PMID 15379866, 15663903, 18490488, 25680285]; IL17A [PMID 18453621]; IL18 [PMID 15162350, 16568373, 18951874, 24518246]; IL1B [PMID 2107032, 8980878, 9368606, 19306086, 21320518, 23747339 and 4 more].
IFNG changes the state of IL1R1 [PMID 16354686, 24518246]; IL2 [PMID 21320518, 23747339, 26609140]; IL22 [PMID 24518246, 33491125]; IL23A [PMID 18490488]; IL3 [PMID 1530641, 19306086]; IL5 [PMID 10205001, 11161985, 11520904, 11529938, 11907163, 12244038 and 11 more]; IL6 [PMID 9378980, 10022265, 16568373, 16606632, 19306086, 19457452 and 10 more]; IL6ST [PMID 16606632, 19306086, 24518246, 33491125]; INS [PMID 16362452, 16969698, 19306086, 31776611]; ITGB1BP2 [PMID 23184943, 23747339, 26609140]; ITIH1 [PMID 16768462, 19306086, 23747339, 23896426, 26609140]; ITIH2 [PMID 16768462, 19306086, 23747339, 23896426, 26609140]; ITIH3 [PMID 19306086, 23896426]; ITIH4 [PMID 19306086, 23896426]; JAK1 [PMID 8631301, 14525967]; JAK2 [PMID 9111318, 15143187, 15530433, 20304997]; JCHAIN [PMID 19306086, 23896426]; JUN [PMID 19549798]; JUP [PMID 19306086, 23896426]; KEAP1 [PMID 24518246, 25742418]; KLK3 [PMID 17253189, 19306086]; KLKB1 [PMID 19306086, 23896426]; KNG1 [PMID 19306086, 23896426]; KRT1 [PMID 19306086, 23896426]; KRT10 [PMID 19306086, 23896426].
IFNG changes the state of KRT14 [PMID 19306086, 23896426]; KRT16 [PMID 19306086, 23896426]; KRT18 [PMID 15754201, 16568373]; KRT2 [PMID 19306086, 23896426]; KRT5 [PMID 19306086, 23896426]; KRT6A [PMID 19306086, 23896426]; KRT9 [PMID 19306086, 23896426]; LATS1 [PMID 19306086, 35027733]; LATS2 [PMID 19306086, 35027733]; LBP [PMID 19306086, 23896426]; LHB [PMID 24518246, 33491125]; LMNA [PMID 16568373, 18497562]; MAP2K7 [PMID 24518246, 28939911]; MAP3K5 [PMID 24518246, 28939911]; MAPK1 [PMID 1330321, 1883394, 7898932, 7992057, 8125934, 8223433 and 86 more]; MAPK3 [PMID 1330321, 1883394, 7898932, 7992057, 8125934, 8223433 and 86 more]; MAPK8; MARCO [PMID 18836211, 23747339, 26609140]; MDM2 [PMID 16965791, 19306086, 21552291, 24518246]; MDM4 [PMID 16965791, 19306086]; MGMT [PMID 12549918, 12974631, 19306086]; MGP [PMID 18369157, 23747339, 26609140]; MID1 [PMID 16529770, 19306086]; MIF [PMID 24518246, 33491125]; MMP2 [PMID 15531749, 22314268, 23747339, 24518246, 26609140].
IFNG changes the state of MMP3 [PMID 12972402, 19306086]; MMP9 [PMID 15531749, 16606632, 17137715, 19306086, 22314268, 23747339 and 2 more]; MT1A [PMID 10205001, 10548558, 11161985, 11520904, 11529938, 11907163 and 14 more]; MT2A [PMID 1459136, 11087412, 15698955, 16460681, 17224279, 19306086 and 1 more]; MT3 [PMID 11087412, 11994011, 12081484, 12220637, 12405537, 12911326 and 8 more]; MTF1 [PMID 1459136, 16460681, 19306086, 21883094]; MTOR [PMID 24518246, 30296409]; MVP [PMID 15750632, 16568373]; MYD88 [PMID 16354686, 24518246]; NCL [PMID 16568373, 17169984]; NFE2L2 [PMID 24518246, 24866057, 29486183]; NFKB1 [PMID 9378980, 9973483, 10022265, 11961005, 16568373, 16637064 and 1 more]; NFKBIA [PMID 17029595, 19306086, 19549798, 21347231, 24518246, 34673087]; NFYA [PMID 16568373, 27129209]; NFYB [PMID 16568373, 27129209]; NME1 [PMID 14534351, 19306086]; NOS3 [PMID 1883394, 8125934, 9846481, 10677043, 11287959, 11972023 and 13 more]; NOTCH1 [PMID 24518246, 25108166]; OCLN [PMID 11054866, 23747339, 26609140]; ORM2 [PMID 19306086, 23896426]; P4HB [PMID 14534351, 19306086]; PARP1 [PMID 10205001, 10811113, 11161985, 11520904, 11529938, 11907163 and 56 more]; PCDH19 [PMID 18469813, 23747339, 26609140]; PDIA3 [PMID 14534351, 19306086]; PGLYRP2 [PMID 14506276, 19306086, 23896426].
IFNG changes the state of PIK3C3 [PMID 20525898, 24518246]; PLG [PMID 19306086, 23896426]; PON1 [PMID 19306086, 23896426]; PRDX1 [PMID 14534351, 19306086]; PRL [PMID 6197504, 23747339, 26609140]; PRLR [PMID 6197504, 12915731, 19306086, 23747339, 26609140]; PSPH [PMID 14534351, 19306086]; PTK2 [PMID 1883394, 8125934, 9388267, 9706149, 9755104, 9846481 and 131 more]; PZP [PMID 19306086, 23896426]; RELA [PMID 9378980, 9973483, 10022265, 11961005, 16568373, 16637064 and 2 more]; REN [PMID 9256163]; RYR1 [PMID 15381065, 15628869, 23747339, 26609140]; S100A13 [PMID 16766622, 23747339, 26609140]; S100A2 [PMID 17050004, 17239974, 19306086, 23747339, 26609140]; S100A7 [PMID 19306086, 23896426]; S100A8 [PMID 17050004, 19306086, 23747339, 26609140]; S100A9 [PMID 17050004, 19306086, 23747339, 26609140]; SDC1; SDC4; SELE [PMID 24518246, 28214884]; SELENOP [PMID 19306086, 23896426]; SEMG1 [PMID 16582407, 19306086]; SEMG2 [PMID 17253189, 19306086]; SERPINA1 [PMID 19306086, 23896426]; SERPINA3 [PMID 19306086, 23896426].
IFNG changes the state of SERPINA4 [PMID 19306086, 23896426]; SERPINA5 [PMID 17253189, 19306086]; SERPINA6 [PMID 19306086, 23896426]; SERPIND1 [PMID 19306086, 23896426]; SHBG [PMID 19306086, 23896426]; SIRT1 [PMID 24518246, 25512378]; SIVA1 [PMID 16683188, 19306086]; SLC15A1 [PMID 19306086, 21712612]; SLC39A7 [PMID 19306086, 22317921]; SLC5A1 [PMID 19306086, 20073493]; SOD1 [PMID 15096637, 15620721, 16583143, 17888947, 19306086, 19325915 and 5 more]; SP1 [PMID 15489892, 16568373, 19105596, 19306086, 20073493, 24518246]; SPP1 [PMID 24518246, 33491125]; SREBF2 [PMID 18032389, 24518246]; STAT1 [PMID 1281555, 7514165, 7537214, 7657660, 7690989, 8156998 and 14 more]; STAT3 [PMID 19549798]; SUGT1 [PMID 23184943, 23747339, 26609140]; TF [PMID 17034863, 19306086, 23896426]; THBS1 [PMID 16568373, 18757417]; TJP1 [PMID 11054866, 23747339, 26609140]; TK1 [PMID 10205001, 11161985, 11520904, 11529938, 11907163, 12244038 and 12 more]; TNF [PMID 2107032, 7539275, 8980878, 10205001, 11161985, 11520904 and 26 more]; TNFAIP3 [PMID 19306086, 21035309]; TNFAIP6 [PMID 16768462, 23747339, 26609140]; TNFRSF1A [PMID 15550384, 24518246, 33491125].
IFNG changes the state of TNFSF13B [PMID 24518246, 33491125]; TNNC1 [PMID 18212018, 23747339, 26609140]; TP53 [PMID 15242773, 15489892, 16568373, 16768444, 16909841, 16963839 and 9 more]; TP73 [PMID 17170001, 19306086]; TPI1 [PMID 14534351, 19306086]; TRAF1 [PMID 19306086, 21035309]; TRAF6 [PMID 16354686, 24518246]; TTR [PMID 17630783, 19306086, 23896426]; TUFM [PMID 14534351, 19306086]; UBE2C [PMID 16568373, 27129209]; UMOD [PMID 23747339, 26609140, 35263610]; VCAM1 [PMID 24518246, 28214884]; VDAC1 [PMID 20937774, 24518246, 28343033]; VDAC2 [PMID 24518246, 29229420]; VEGFA [PMID 16606632, 19306086, 19910455, 24518246]; VTN [PMID 19306086, 23896426]; WNT5A [PMID 23747339, 24658506, 26609140]; XBP1 [PMID 23885834, 24518246]; XPA [PMID 10783332, 15265038, 17512921, 19306086, 28552776]; YBX1 [PMID 12446674, 15750632, 16278212, 16568373, 33239784].
IFNG controls consumption of diaziquone [PMID 24518246]; diquat [PMID 24518246]; ethanol [PMID 10205001, 11161985, 11520904, 11529938, 11907163, 12244038 and 10 more]; paraquat [PMID 24518246].
IFNG controls expression of ABCA1; AHR [PMID 32781018]; APOL1; APP [PMID 28242320]; AQP3 [PMID 31054246]; ATF2 [PMID 19549798]; ATG5 [PMID 19549798]; BACE1 [PMID 28242320]; BAX [PMID 17960384]; BCL2 [PMID 17960384]; BIRC3; CASP1; CASP3; CASP8 [PMID 16607283]; CCL17; CCL2 [PMID 21878375, 29718165, 30768972]; CCL22; CCL3 [PMID 30768972]; CCL4 [PMID 30768972]; CCL5 [PMID 21878375]; CCR1; CCR2; CCR4; CCR5; CCR7 [PMID 18952292].
IFNG controls expression of CD14 [PMID 29126656]; CD274; CD70 [PMID 37436718]; CD74; CD80 [PMID 15663903]; CD83 [PMID 11924914]; CD86 [PMID 11924914, 15663903, 34352350]; CDK2 [PMID 17960384]; CDKN1A [PMID 10441511]; CDKN1B [PMID 15710386, 17960384]; CFTR [PMID 19549798]; CHID1 [PMID 16357325]; CIITA; CLDN3 [PMID 31054246]; CXCL1 [PMID 21572044]; CXCL10; CXCL8 [PMID 15779068, 21572044, 21878375]; CXCL9; CYCS [PMID 31596606]; CYP1A1 [PMID 30768972, 31776611, 32781018]; CYP1A2 [PMID 36368423]; CYP1B1 [PMID 32781018]; CYP27A1; CYP27B1 [PMID 16355272]; DNAJB9 [PMID 22127699].
IFNG controls expression of DUOX2; EFEMP1; ELK1 [PMID 19549798]; FAS [PMID 16136269]; GBP1; GCLC [PMID 27818126]; GCLM; HLA-DRA [PMID 16947022]; HMOX1 [PMID 10349844, 22173130, 27818126, 30768972]; HSPD1 [PMID 31596606]; ICAM1 [PMID 21878375]; IDO1 [PMID 32781018]; IFNGR1 [PMID 21878375]; IGFBP1 [PMID 32781018]; IL10 [PMID 16713974, 18490488, 29126656]; IL12A [PMID 18490488, 25680285, 34673087]; IL12B [PMID 11529938, 11907163, 15663903, 18490488, 25680285, 26784855]; IL17A [PMID 18453621]; IL1A [PMID 15779068, 21878375]; IL1B [PMID 15222974, 19549798, 21396992, 21878375, 27224998, 29501766 and 5 more]; IL2 [PMID 23962110]; IL23A [PMID 18490488]; IL27 [PMID 30421605]; IL6 [PMID 15135318, 15779068, 19232345, 21572044, 21878375, 29501766 and 5 more]; IRF1 [PMID 16636311, 19269302, 31596606].
IFNG controls expression of LY96; MAPK1 [PMID 19549798]; MAPK3 [PMID 19549798]; MUC1 [PMID 18952292]; MUC4 [PMID 16007204]; MYD88 [PMID 34673087]; NFE2L2 [PMID 30768972]; NFKB1 [PMID 21878375]; NFKB2 [PMID 21878375]; NFKBIA [PMID 19549798, 21878375, 34673087]; NOD2 [PMID 21878375]; NOS2 [PMID 9354585, 11020457, 11054110, 11161985, 12620498, 12694877 and 15 more]; NOS3; NQO1 [PMID 27818126, 30768972]; NR1H3; PARP1 [PMID 23011206]; PLA2G2A [PMID 18953428, 21878375]; PLA2G5 [PMID 18953428]; PLAUR [PMID 12070711]; PPARG [PMID 27818126]; PRL [PMID 32781018]; PSEN1 [PMID 28242320]; PSEN2 [PMID 28242320]; PSMB8; PTEN [PMID 17960384].
IFNG controls expression of PTGES2 [PMID 15779068]; PTGS2 [PMID 15222974, 15779068, 17084486, 19549798, 23164921, 23362215 and 2 more]; RARA [PMID 16007204]; RARG [PMID 16007204]; RELA [PMID 34673087]; RNF213; RORC [PMID 18453621]; SELE; SLC11A2; SOD2 [PMID 21878375]; STAT1 [PMID 19269302, 31596606]; STAT3; TDO2 [PMID 32781018]; TGFB2 [PMID 16007204]; TJP1; TLR4 [PMID 34673087]; TNF [PMID 7679225, 12694877, 15135318, 15177305, 15222974, 15779068 and 15 more]; TNFRSF4; TNFSF10; TNFSF4; TRAF6 [PMID 34673087]; TRPV1; TYMP; UCP1 [PMID 31596606]; VCAM1.
IFNG controls production of 5-fluorouracil [PMID 16568373]; Ca ++ [PMID 26609140]; hydrogen peroxide [PMID 24518246]; kynurenine [PMID 32781018, 32822738]; nitric oxide [PMID 10205001, 11161985, 11520904, 11529938, 11907163, 12244038 and 10 more]; nitrites [PMID 10532951, 10903806, 10967106, 19071154].
IFNG has its expression controlled by FOXP3 [PMID 9603733, 10802665, 16038020, 16293671, 17377532, 18567616 and 1 more]; HRH2 [PMID 10569698, 11752121]; IL12A [PMID 11057672, 11672539, 11752121, 12121660, 15356135]; IL12B [PMID 11057672, 11114383, 11672539, 11752121, 12023369, 12121660 and 1 more]; IL15; IL18 [PMID 12023369, 17399992]; IL1B; IL2 [PMID 2504877, 7737303, 8700209, 10946290, 11207258, 11786644 and 2 more]; IL33; IL4; MEG3 [PMID 35006638].
IFNG has its state changed by A2M [PMID 12127238, 19167098, 27262837]; ABCB1 [PMID 16321374]; ABCC1 [PMID 12485947, 12504668, 15498506, 15561710, 15845416, 16321374 and 4 more]; ABCC11 [PMID 16321374, 20718756]; ABCC2 [PMID 13678430, 15864128, 16321374, 19159656, 28253935, 29202419 and 2 more]; ABCC4 [PMID 16321374, 21483698]; ABCG2 [PMID 16321374, 17032904, 17079650, 18214930, 18829547, 19232821 and 2 more]; AGT [PMID 13678430, 29084084]; AGTR1 [PMID 19159656, 26599707, 28253935, 29202419, 32620109]; AKR7A2 [PMID 17079650, 18214930, 22001351]; ALDH1A1 [PMID 11970994, 16872382, 27793605]; ALDH1A2 [PMID 10862743, 11970994, 12547725, 16166285, 16368932, 16818722 and 5 more]; ALDH1A3 [PMID 11970994, 16207763, 16836633, 16872382, 17473173, 17526768 and 2 more]; APP [PMID 19159656, 28253935, 29202419, 32620109, 33971107]; ARID5B [PMID 16321374, 24712521]; ATP7B [PMID 17079650, 18214930, 24368744]; B2M [PMID 15799959, 16841247]; BDNF [PMID 13678430, 17172126]; BGN [PMID 17079650, 18214930, 35234341]; BICD1 [PMID 19159656, 28253935, 29202419, 31846791, 32620109]; BMI1 [PMID 17079650, 18214930, 21445297]; CA1 [PMID 17150331, 23720494]; CAT [PMID 19159656, 28253935, 29202419, 30477822, 32620109]; CAV1 [PMID 13678430, 18296501]; CD28 [PMID 13678430, 14607919].